SPANXA2-OT1 (Homo sapiens): relations recorded in Comparative Toxicogenomics Database

SPANXA2-OT1 is affected by (-)-epigallocatechin 3-gallate [PMID 22079256]; Resveratrol [PMID 23557933]; gold molecular entity [PMID 34973136]; potassium chromate [PMID 22079256]; sodium arsenite [PMID 21457566].